Pathway figure: Principal signaling pathway alterations in A549 cells overexpressing MT1B
Paper: MT1B overexpression enhances malignancy of non-small cell lung cancer cells. Yoon Hee Park, et al. BMB Rep. 2026 Feb 28;59(2). PMC12936595, F4
Possible Homo sapiens genes, matched automatically to the figure's text: CHTF8, ESR1, CP, HOTAIR, H3C14, ARHGAP8, RBM14-RBM4, TMEM72, CSHL1, SP140L

Caption: Principal signaling pathway alterations in A549 cells overexpressing MT1B. This schematic depicts the molecular cascade involving key genes whose expression is altered in MT1B-overexpressing A549 cells (orange arrows, activation; blue arrows, inhibition; red, upregulated genes; green, downregulated genes)
